(E)-hexadec-2-enoate + ATP + CoA = (2E)-hexadecenoyl-CoA + AMP + diphosphate
Rhea reaction RHEA:36139

Left side:
- (E)-hexadec-2-enoate: CHEBI:72745; formula C16H29O2, charge -1; SMILES CCCCCCCCCCCCC/C=C/C(=O)[O-]
- ATP [ATP(4−)]: CHEBI:30616; formula C10H12N5O13P3, charge -4; SMILES Nc1ncnc2c1ncn2[C@@H]1O[C@H](COP(=O)([O-])OP(=O)([O-])OP(=O)([O-])[O-])[C@@H](O)[C@H]1O
- CoA [coenzyme A(4−)]: CHEBI:57287; formula C21H32N7O16P3S, charge -4; SMILES CC(C)(COP(=O)([O-])OP(=O)([O-])OC[C@H]1O[C@@H](n2cnc3c(N)ncnc32)[C@H](O)[C@@H]1OP(=O)([O-])[O-])[C@@H](O)C(=O)NCCC(=O)NCCS
Right side:
- (2E)-hexadecenoyl-CoA [(E)-hexadec-2-enoyl-CoA(4−)]: CHEBI:61526; formula C37H60N7O17P3S, charge -4; SMILES CCCCCCCCCCCCC/C=C/C(=O)SCCNC(=O)CCNC(=O)[C@H](O)C(C)(C)COP(=O)([O-])OP(=O)([O-])OC[C@H]1O[C@@H](n2cnc3c(N)ncnc32)[C@H](O)[C@@H]1OP(=O)([O-])[O-]
- AMP [adenosine 5'-monophosphate(2−)]: CHEBI:456215; formula C10H12N5O7P, charge -2; SMILES Nc1ncnc2c1ncn2[C@@H]1O[C@H](COP(=O)([O-])[O-])[C@@H](O)[C@H]1O
- diphosphate [diphosphate(3−)]: CHEBI:33019; formula HO7P2, charge -3; SMILES O=P([O-])([O-])OP(=O)([O-])O
Reaction SMILES (left to right): CCCCCCCCCCCCC/C=C/C(=O)[O-].NC1=NC=NC2=C1N=CN2[C@@H]1O[C@H](COP(=O)([O-])OP(=O)([O-])OP(=O)([O-])[O-])[C@@H](O)[C@H]1O.CC(C)(COP(=O)([O-])OP(=O)([O-])OC[C@H]1O[C@@H](N2C=NC3=C2N=CN=C3N)[C@H](O)[C@@H]1OP(=O)([O-])[O-])[C@@H](O)C(=O)NCCC(=O)NCCS>>CCCCCCCCCCCCC/C=C/C(=O)SCCNC(=O)CCNC(=O)[C@H](O)C(C)(C)COP(=O)([O-])OP(=O)([O-])OC[C@H]1O[C@@H](N2C=NC3=C2N=CN=C3N)[C@H](O)[C@@H]1OP(=O)([O-])[O-].NC1=NC=NC2=C1N=CN2[C@@H]1O[C@H](COP(=O)([O-])[O-])[C@@H](O)[C@H]1O.O=P([O-])([O-])OP(=O)([O-])O
Status: approved, chemically balanced.
Gene Ontology function: GO:0004467 long-chain fatty acid-CoA ligase activity
Specific form of: a long-chain fatty acid + ATP + CoA = a long-chain fatty acyl-CoA + AMP + diphosphate (RHEA:15421)

Enzymes curated in Swiss-Prot (29 proteins, 7 organisms):
- Homo sapiens (Human): SLC27A2, Long-chain fatty acid transport protein 2 (O14975; physiological direction left-to-right; experimental; PMID:24269233); ACSL4, Long-chain-fatty-acid--CoA ligase 4 (O60488; physiological direction left-to-right; experimental; PMID:22633490, PMID:24269233); ACSL3, Fatty acid CoA ligase Acsl3 (O95573; physiological direction left-to-right; experimental; PMID:22633490); ACSL1, Long-chain-fatty-acid--CoA ligase 1 (P33121; physiological direction left-to-right; experimental; PMID:22633490, PMID:24269233); SLC27A4, Long-chain fatty acid transport protein 4 (Q6P1M0; physiological direction left-to-right; experimental; PMID:24269233); ACSBG1, Long-chain-fatty-acid--CoA ligase ACSBG1 (Q96GR2; physiological direction left-to-right; experimental; PMID:24269233); ACSL6, Long-chain-fatty-acid--CoA ligase 6 (Q9UKU0; physiological direction left-to-right; experimental; PMID:22633490, PMID:24269233); ACSL5, Long-chain-fatty-acid--CoA ligase 5 (Q9ULC5; physiological direction left-to-right; experimental; PMID:22633490)
- Bos taurus (Bovine): ACSBG1, Long-chain-fatty-acid--CoA ligase ACSBG1 (Q2KHW5; physiological direction left-to-right; by similarity)
- Cavia porcellus (Guinea pig): ACSL1, Long-chain-fatty-acid--CoA ligase 1 (Q9JID6; physiological direction left-to-right; by similarity)
- Macaca fascicularis (Crab-eating macaque) (Cynomolgus monkey): SLC27A4, Long-chain fatty acid transport protein 4 (Q4R3Y4; physiological direction left-to-right; by similarity); ACSBG1, Long-chain-fatty-acid--CoA ligase ACSBG1 (Q4R4P9; physiological direction left-to-right; by similarity)
- Mus musculus (Mouse): Slc27a2, Long-chain fatty acid transport protein 2 (O35488; physiological direction left-to-right; by similarity); Acsl1, Long-chain-fatty-acid--CoA ligase 1 (P41216; physiological direction left-to-right; by similarity); Acsl5, Long-chain-fatty-acid--CoA ligase 5 (Q8JZR0; physiological direction left-to-right; by similarity); Slc27a4, Long-chain fatty acid transport protein 4 (Q91VE0; physiological direction left-to-right; by similarity); Acsl6, Long-chain-fatty-acid--CoA ligase 6 (Q91WC3; physiological direction left-to-right; by similarity); Acsbg1, Long-chain-fatty-acid--CoA ligase ACSBG1 (Q99PU5; physiological direction left-to-right; by similarity); Acsl3, Fatty acid CoA ligase Acsl3 (Q9CZW4; physiological direction left-to-right; by similarity); Acsl4, Long-chain-fatty-acid--CoA ligase 4 (Q9QUJ7; physiological direction left-to-right; by similarity)
- Pongo abelii (Sumatran orangutan) (Pongo pygmaeus abelii): ACSL3, Fatty acid CoA ligase Acsl3 (Q5R668; physiological direction left-to-right; by similarity); SLC27A4, Long-chain fatty acid transport protein 4 (Q5RDY4; physiological direction left-to-right; by similarity)
- Rattus norvegicus (Rat): Acsl4, Long-chain-fatty-acid--CoA ligase 4 (O35547; physiological direction left-to-right; by similarity); Acsl5, Long-chain-fatty-acid--CoA ligase 5 (O88813; physiological direction left-to-right; by similarity); Acsl1, Long-chain-fatty-acid--CoA ligase 1 (P18163; physiological direction left-to-right; by similarity); Acsl6, Long-chain-fatty-acid--CoA ligase 6 (P33124; physiological direction left-to-right; by similarity); Slc27a2, Long-chain fatty acid transport protein 2 (P97524; physiological direction left-to-right; by similarity); Acsl3, Fatty acid CoA ligase Acsl3 (Q63151; physiological direction left-to-right; by similarity); Acsbg1, Long-chain-fatty-acid--CoA ligase ACSBG1 (Q924N5; by similarity)

Literature: PMID:22633490
